Relations of Homo sapiens ATP1A2 in HumanCyc, through Pathway Commons
Pathway Commons derived these pairs by rule from the database's reactions. Any PMIDs belong to those reactions, and may not test the pair.

ATP1A2 catalyses a step that follows the step catalysed by HCN1 [PMID 2430951, 2477373, 2559024, 2838329, 8798450, 8918259 and 64 more]; HCN2 [PMID 2430951, 2477373, 2559024, 2838329, 8798450, 8918259 and 64 more]; HCN3 [PMID 2430951, 2477373, 2559024, 2838329, 8798450, 8918259 and 64 more]; HCN4 [PMID 2430951, 2477373, 2559024, 2838329, 8798450, 8918259 and 64 more]; KCNA7 [PMID 2430951, 2477373, 2559024, 2838329, 8798450, 8918259 and 64 more]; KCNAB2 [PMID 2430951, 2477373, 2559024, 2838329, 8798450, 8918259 and 64 more]; KCND1 [PMID 2430951, 2477373, 2559024, 2838329, 8798450, 8918259 and 64 more]; KCNH2 [PMID 2430951, 2477373, 2559024, 2838329, 8798450, 8918259 and 64 more]; KCNH4 [PMID 2430951, 2477373, 2559024, 2838329, 8798450, 8918259 and 64 more]; KCNK10 [PMID 2430951, 2477373, 2559024, 2838329, 8798450, 8918259 and 64 more]; KCNK16 [PMID 2430951, 2477373, 2559024, 2838329, 8798450, 8918259 and 64 more]; KCNK2 [PMID 2430951, 2477373, 2559024, 2838329, 8798450, 8918259 and 64 more]; KCNK6 [PMID 2430951, 2477373, 2559024, 2838329, 8798450, 8918259 and 64 more]; KCNN2 [PMID 2430951, 2477373, 2559024, 2838329, 8798450, 8918259 and 64 more]; KCNN4 [PMID 2430951, 2477373, 2559024, 2838329, 8798450, 8918259 and 64 more]; KCNQ1 [PMID 2430951, 2477373, 2559024, 2838329, 8798450, 8918259 and 64 more]; KCNQ2 [PMID 2430951, 2477373, 2559024, 2838329, 8798450, 8918259 and 64 more]; MFSD4B [PMID 1415574, 2430951, 2477373, 2559024, 2838329, 8798450 and 14 more]; NALCN [PMID 1309946, 1325650, 2430951, 2477373, 2559024, 2838329 and 51 more]; SCLT1; SCN10A [PMID 1309946, 1325650, 2430951, 2477373, 2559024, 2838329 and 51 more]; SCN11A [PMID 1309946, 1325650, 2430951, 2477373, 2559024, 2838329 and 51 more]; SCN1A [PMID 1309946, 1325650, 2430951, 2477373, 2559024, 2838329 and 51 more]; SCN1B [PMID 1309946, 1325650, 2430951, 2477373, 2559024, 2838329 and 51 more]; SCN2A [PMID 1309946, 1325650, 2430951, 2477373, 2559024, 2838329 and 51 more].
ATP1A2 catalyses a step that follows the step catalysed by SCN2B [PMID 1309946, 1325650, 2430951, 2477373, 2559024, 2838329 and 51 more]; SCN3A [PMID 1309946, 1325650, 2430951, 2477373, 2559024, 2838329 and 51 more]; SCN3B [PMID 1309946, 1325650, 2430951, 2477373, 2559024, 2838329 and 51 more]; SCN4A [PMID 1309946, 1325650, 2430951, 2477373, 2559024, 2838329 and 51 more]; SCN4B [PMID 1309946, 1325650, 2430951, 2477373, 2559024, 2838329 and 51 more]; SCN5A [PMID 1309946, 1325650, 2430951, 2477373, 2559024, 2838329 and 51 more]; SCN7A [PMID 1309946, 1325650, 2430951, 2477373, 2559024, 2838329 and 51 more]; SCN9A [PMID 1309946, 1325650, 2430951, 2477373, 2559024, 2838329 and 51 more]; SCNN1A [PMID 1309946, 1325650, 2430951, 2477373, 2559024, 2838329 and 51 more]; SCNN1B [PMID 1309946, 1325650, 2430951, 2477373, 2559024, 2838329 and 51 more]; SCNN1D [PMID 1309946, 1325650, 2430951, 2477373, 2559024, 2838329 and 51 more]; SCNN1G [PMID 1309946, 1325650, 2430951, 2477373, 2559024, 2838329 and 51 more]; SLC10A1 [PMID 2430951, 2477373, 2559024, 2838329, 8132774, 8798450 and 11 more]; SLC17A1 [PMID 2078500, 2430951, 2477373, 2559024, 2838329, 8288239 and 26 more]; SLC17A2 [PMID 8815811, 8833915, 9159180, 10456317, 12750889, 12759754 and 1 more]; SLC17A3 [PMID 8815811, 8833915, 9159180, 10456317, 12750889, 12759754 and 1 more]; SLC1A1 [PMID 2430951, 2477373, 2559024, 2838329, 7521911, 7791878 and 19 more]; SLC1A2 [PMID 2430951, 2477373, 2559024, 2838329, 7521911, 7791878 and 18 more]; SLC1A3 [PMID 2430951, 2477373, 2559024, 2838329, 7521911, 7791878 and 14 more]; SLC1A4 [PMID 8833915, 9159180, 10456317, 11824937, 14502423, 14530974]; SLC1A5 [PMID 8702519, 8833915, 9159180, 10456317, 14530974]; SLC1A6 [PMID 2430951, 2477373, 2559024, 2838329, 7521911, 7791878 and 18 more]; SLC20A1 [PMID 2078500, 2430951, 2477373, 2559024, 2838329, 8041748 and 28 more]; SLC20A2 [PMID 2078500, 2430951, 2477373, 2559024, 2838329, 8288239 and 21 more]; SLC23A1 [PMID 2430951, 2477373, 2559024, 2838329, 8798450, 8833915 and 18 more].
ATP1A2 catalyses a step that follows the step catalysed by SLC23A2 [PMID 2430951, 2477373, 2559024, 2838329, 8798450, 8918259 and 11 more]; SLC24A1 [PMID 2430951, 2477373, 2559024, 2838329, 8798450, 8918259 and 14 more]; SLC28A2 [PMID 2430951, 2477373, 2559024, 2838329, 8798450, 8833915 and 21 more]; SLC34A1 [PMID 2078500, 2430951, 2477373, 2559024, 2838329, 8288239 and 19 more]; SLC34A2 [PMID 2078500, 2430951, 2477373, 2559024, 2838329, 8288239 and 29 more]; SLC34A3 [PMID 2078500, 2430951, 2477373, 2559024, 2838329, 8288239 and 26 more]; SLC38A1 [PMID 1348489, 1376926, 2430951, 2477373, 2559024, 2838329 and 25 more]; SLC38A2 [PMID 1348489, 2430951, 2477373, 2559024, 2838329, 7534987 and 25 more]; SLC38A5 [PMID 2430951, 2477373, 2559024, 2838329, 8798450, 8833915 and 14 more]; SLC44A1; SLC4A10 [PMID 2430951, 2477373, 2559024, 2838329, 8798450, 8833915 and 13 more]; SLC4A11; SLC4A5 [PMID 11788353]; SLC4A8 [PMID 2430951, 2477373, 2559024, 2838329, 8798450, 8833915 and 14 more]; SLC5A1 [PMID 1372904, 1415574, 2430951, 2477373, 2490366, 2559024 and 35 more]; SLC5A10 [PMID 1372904, 1415574, 2430951, 2477373, 2559024, 2838329 and 20 more]; SLC5A11 [PMID 1372904, 2430951, 2477373, 2559024, 2838329, 7537337 and 19 more]; SLC5A2 [PMID 1372904, 1415574, 2430951, 2477373, 2559024, 2838329 and 24 more]; SLC5A3 [PMID 1372904, 1415574, 2430951, 2477373, 2490366, 2559024 and 30 more]; SLC5A4 [PMID 1415574, 2430951, 2477373, 2559024, 2838329, 8798450 and 14 more]; SLC5A5 [PMID 1372904, 2430951, 2477373, 2490366, 2559024, 2838329 and 25 more]; SLC5A7 [PMID 2430951, 2477373, 2559024, 2838329, 8798450, 8833915 and 13 more]; SLC5A9 [PMID 1372904, 1415574, 2430951, 2477373, 2559024, 2838329 and 24 more]; SLC6A1 [PMID 2387399, 2430951, 2477373, 2559024, 2838329, 7874447 and 15 more]; SLC6A11 [PMID 2387399, 2430951, 2477373, 2559024, 2838329, 7874447 and 17 more].
ATP1A2 catalyses a step that follows the step catalysed by SLC6A12 [PMID 2430951, 2477373, 2559024, 2838329, 7589472, 7945388 and 15 more]; SLC6A13 [PMID 2387399, 2430951, 2477373, 2559024, 2838329, 7874447 and 15 more]; SLC6A18 [PMID 19478081]; SLC6A2 [PMID 2008212, 2430951, 2477373, 2559024, 2838329, 8798450 and 13 more]; SLC6A3 [PMID 2430951, 2477373, 2559024, 2838329, 8798450, 8833915 and 12 more]; SLC6A4 [PMID 2430951, 2477373, 2559024, 2838329, 7681602, 8798450 and 14 more]; SLC6A5 [PMID 2430951, 2477373, 2559024, 2838329, 8183239, 8798450 and 14 more]; SLC6A6 [PMID 1324004, 2206910, 2430951, 2477373, 2559024, 2838329 and 18 more]; SLC6A7 [PMID 2430951, 2477373, 2559024, 2838329, 7651355, 7945388 and 14 more]; SLC6A8 [PMID 2430951, 2477373, 2559024, 2838329, 7945388, 7953292 and 14 more]; SLC6A9 [PMID 2430951, 2477373, 2559024, 2838329, 8183239, 8798450 and 10 more]; SLC8A3 [PMID 1374913, 2430951, 2477373, 2559024, 2838329, 8021246 and 12 more]; SLC9A1 [PMID 2430951, 2477373, 2536298, 2559024, 2581505, 2838329 and 20 more]; SLC9A2 [PMID 2430951, 2477373, 2536298, 2559024, 2581505, 2838329 and 20 more]; SLC9A3 [PMID 2430951, 2477373, 2536298, 2559024, 2581505, 2838329 and 20 more]; SLC9A4 [PMID 2430951, 2477373, 2536298, 2559024, 2581505, 2838329 and 20 more]; SLC9A5 [PMID 2430951, 2477373, 2536298, 2559024, 2838329, 7631746 and 12 more]; SLC9A6; SLC9A7 [PMID 8833915, 9159180, 10456317, 11279194, 15522866]; SLC9A8 [PMID 8833915, 9159180, 10456317, 11279194, 15522866]; SLC9A9; SLC9C1; SLC9C2 [PMID 2430951, 2477373, 2536298, 2559024, 2838329, 7631746 and 12 more].
ATP1A2 catalyses a step that precedes the step catalysed by HCN1 [PMID 2430951, 2477373, 2559024, 2838329, 8798450, 8918259 and 64 more]; HCN2 [PMID 2430951, 2477373, 2559024, 2838329, 8798450, 8918259 and 64 more]; HCN3 [PMID 2430951, 2477373, 2559024, 2838329, 8798450, 8918259 and 64 more]; HCN4 [PMID 2430951, 2477373, 2559024, 2838329, 8798450, 8918259 and 64 more]; KCNA7 [PMID 2430951, 2477373, 2559024, 2838329, 8798450, 8918259 and 64 more]; KCNAB2 [PMID 2430951, 2477373, 2559024, 2838329, 8798450, 8918259 and 64 more]; KCND1 [PMID 2430951, 2477373, 2559024, 2838329, 8798450, 8918259 and 64 more]; KCNH2 [PMID 2430951, 2477373, 2559024, 2838329, 8798450, 8918259 and 64 more]; KCNH4 [PMID 2430951, 2477373, 2559024, 2838329, 8798450, 8918259 and 64 more]; KCNK10 [PMID 2430951, 2477373, 2559024, 2838329, 8798450, 8918259 and 64 more]; KCNK16 [PMID 2430951, 2477373, 2559024, 2838329, 8798450, 8918259 and 64 more]; KCNK2 [PMID 2430951, 2477373, 2559024, 2838329, 8798450, 8918259 and 64 more]; KCNK6 [PMID 2430951, 2477373, 2559024, 2838329, 8798450, 8918259 and 64 more]; KCNN2 [PMID 2430951, 2477373, 2559024, 2838329, 8798450, 8918259 and 64 more]; KCNN4 [PMID 2430951, 2477373, 2559024, 2838329, 8798450, 8918259 and 64 more]; KCNQ1 [PMID 2430951, 2477373, 2559024, 2838329, 8798450, 8918259 and 64 more]; KCNQ2 [PMID 2430951, 2477373, 2559024, 2838329, 8798450, 8918259 and 64 more]; MFSD4B [PMID 1415574, 2430951, 2477373, 2559024, 2838329, 8798450 and 14 more]; NALCN [PMID 1309946, 1325650, 2430951, 2477373, 2559024, 2838329 and 51 more]; SCLT1; SCN10A [PMID 1309946, 1325650, 2430951, 2477373, 2559024, 2838329 and 51 more]; SCN11A [PMID 1309946, 1325650, 2430951, 2477373, 2559024, 2838329 and 51 more]; SCN1A [PMID 1309946, 1325650, 2430951, 2477373, 2559024, 2838329 and 51 more]; SCN1B [PMID 1309946, 1325650, 2430951, 2477373, 2559024, 2838329 and 51 more]; SCN2A [PMID 1309946, 1325650, 2430951, 2477373, 2559024, 2838329 and 51 more].
ATP1A2 catalyses a step that precedes the step catalysed by SCN2B [PMID 1309946, 1325650, 2430951, 2477373, 2559024, 2838329 and 51 more]; SCN3A [PMID 1309946, 1325650, 2430951, 2477373, 2559024, 2838329 and 51 more]; SCN3B [PMID 1309946, 1325650, 2430951, 2477373, 2559024, 2838329 and 51 more]; SCN4A [PMID 1309946, 1325650, 2430951, 2477373, 2559024, 2838329 and 51 more]; SCN4B [PMID 1309946, 1325650, 2430951, 2477373, 2559024, 2838329 and 51 more]; SCN5A [PMID 1309946, 1325650, 2430951, 2477373, 2559024, 2838329 and 51 more]; SCN7A [PMID 1309946, 1325650, 2430951, 2477373, 2559024, 2838329 and 51 more]; SCN9A [PMID 1309946, 1325650, 2430951, 2477373, 2559024, 2838329 and 51 more]; SCNN1A [PMID 1309946, 1325650, 2430951, 2477373, 2559024, 2838329 and 51 more]; SCNN1B [PMID 1309946, 1325650, 2430951, 2477373, 2559024, 2838329 and 51 more]; SCNN1D [PMID 1309946, 1325650, 2430951, 2477373, 2559024, 2838329 and 51 more]; SCNN1G [PMID 1309946, 1325650, 2430951, 2477373, 2559024, 2838329 and 51 more]; SLC10A1 [PMID 2430951, 2477373, 2559024, 2838329, 8132774, 8798450 and 11 more]; SLC17A1 [PMID 2078500, 2430951, 2477373, 2559024, 2838329, 8288239 and 26 more]; SLC17A2 [PMID 8815811, 8833915, 9159180, 10456317, 12750889, 12759754 and 1 more]; SLC17A3 [PMID 8815811, 8833915, 9159180, 10456317, 12750889, 12759754 and 1 more]; SLC1A1 [PMID 2430951, 2477373, 2559024, 2838329, 7521911, 7791878 and 22 more]; SLC1A2 [PMID 2430951, 2477373, 2559024, 2838329, 7521911, 7791878 and 18 more]; SLC1A3 [PMID 2430951, 2477373, 2559024, 2838329, 7521911, 7791878 and 15 more]; SLC1A4 [PMID 8833915, 9159180, 10456317, 11824937, 14502423, 14530974]; SLC1A5 [PMID 8702519, 8833915, 9159180, 10456317, 14530974]; SLC1A6 [PMID 2430951, 2477373, 2559024, 2838329, 7521911, 7791878 and 18 more]; SLC20A1 [PMID 2078500, 2430951, 2477373, 2559024, 2838329, 8041748 and 28 more]; SLC20A2 [PMID 2078500, 2430951, 2477373, 2559024, 2838329, 8288239 and 23 more]; SLC23A1 [PMID 2430951, 2477373, 2559024, 2838329, 8798450, 8833915 and 18 more].
ATP1A2 catalyses a step that precedes the step catalysed by SLC23A2 [PMID 2430951, 2477373, 2559024, 2838329, 8798450, 8918259 and 11 more]; SLC24A1 [PMID 2430951, 2477373, 2559024, 2838329, 8798450, 8918259 and 14 more]; SLC28A2 [PMID 2430951, 2477373, 2559024, 2838329, 8798450, 8833915 and 21 more]; SLC34A1 [PMID 2078500, 2430951, 2477373, 2559024, 2838329, 8288239 and 19 more]; SLC34A2 [PMID 2078500, 2430951, 2477373, 2559024, 2838329, 8288239 and 32 more]; SLC34A3 [PMID 2078500, 2430951, 2477373, 2559024, 2838329, 8288239 and 28 more]; SLC38A1 [PMID 1348489, 1376926, 2430951, 2477373, 2559024, 2838329 and 25 more]; SLC38A2 [PMID 1348489, 2430951, 2477373, 2559024, 2838329, 7534987 and 25 more]; SLC38A5 [PMID 2430951, 2477373, 2559024, 2838329, 8798450, 8833915 and 14 more]; SLC44A1; SLC4A10 [PMID 2430951, 2477373, 2559024, 2838329, 8798450, 8833915 and 13 more]; SLC4A11; SLC4A5 [PMID 11788353]; SLC4A8 [PMID 2430951, 2477373, 2559024, 2838329, 8798450, 8833915 and 14 more]; SLC5A1 [PMID 1372904, 1415574, 2430951, 2477373, 2490366, 2559024 and 37 more]; SLC5A10 [PMID 1372904, 1415574, 2430951, 2477373, 2559024, 2838329 and 20 more]; SLC5A11 [PMID 1372904, 2430951, 2477373, 2559024, 2838329, 7537337 and 19 more]; SLC5A2 [PMID 1372904, 1415574, 2430951, 2477373, 2559024, 2838329 and 25 more]; SLC5A3 [PMID 1372904, 1415574, 2430951, 2477373, 2490366, 2559024 and 30 more]; SLC5A4 [PMID 1415574, 2430951, 2477373, 2559024, 2838329, 8798450 and 14 more]; SLC5A5 [PMID 1372904, 2430951, 2477373, 2490366, 2559024, 2838329 and 28 more]; SLC5A7 [PMID 2430951, 2477373, 2559024, 2838329, 8798450, 8833915 and 14 more]; SLC5A9 [PMID 1372904, 1415574, 2430951, 2477373, 2559024, 2838329 and 24 more]; SLC6A1 [PMID 2387399, 2430951, 2477373, 2559024, 2838329, 7874447 and 15 more]; SLC6A11 [PMID 2387399, 2430951, 2477373, 2559024, 2838329, 7874447 and 17 more].
ATP1A2 catalyses a step that precedes the step catalysed by SLC6A12 [PMID 2430951, 2477373, 2559024, 2838329, 7589472, 7945388 and 15 more]; SLC6A13 [PMID 2387399, 2430951, 2477373, 2559024, 2838329, 7874447 and 15 more]; SLC6A18 [PMID 19478081]; SLC6A2 [PMID 2008212, 2430951, 2477373, 2559024, 2838329, 8798450 and 14 more]; SLC6A3 [PMID 2430951, 2477373, 2559024, 2838329, 8798450, 8833915 and 14 more]; SLC6A4 [PMID 2430951, 2477373, 2559024, 2838329, 7681602, 8798450 and 14 more]; SLC6A5 [PMID 2430951, 2477373, 2559024, 2838329, 8183239, 8798450 and 15 more]; SLC6A6 [PMID 1324004, 2206910, 2430951, 2477373, 2559024, 2838329 and 18 more]; SLC6A7 [PMID 2430951, 2477373, 2559024, 2838329, 7651355, 7945388 and 14 more]; SLC6A8 [PMID 2430951, 2477373, 2559024, 2838329, 7945388, 7953292 and 14 more]; SLC6A9 [PMID 2430951, 2477373, 2559024, 2838329, 8183239, 8798450 and 10 more]; SLC8A3 [PMID 1374913, 2430951, 2477373, 2559024, 2838329, 8021246 and 12 more]; SLC9A1 [PMID 2430951, 2477373, 2536298, 2559024, 2581505, 2838329 and 20 more]; SLC9A2 [PMID 2430951, 2477373, 2536298, 2559024, 2581505, 2838329 and 20 more]; SLC9A3 [PMID 2430951, 2477373, 2536298, 2559024, 2581505, 2838329 and 20 more]; SLC9A4 [PMID 2430951, 2477373, 2536298, 2559024, 2581505, 2838329 and 20 more]; SLC9A5 [PMID 2430951, 2477373, 2536298, 2559024, 2838329, 7631746 and 12 more]; SLC9A6; SLC9A7 [PMID 8833915, 9159180, 10456317, 11279194, 15522866]; SLC9A8 [PMID 8833915, 9159180, 10456317, 11279194, 15522866]; SLC9A9; SLC9C1 [PMID 2430951, 2477373, 2559024, 2838329, 8798450, 8918259 and 8 more]; SLC9C2 [PMID 2430951, 2477373, 2536298, 2559024, 2838329, 7631746 and 12 more].
ATP1A2 controls transport of the chemical potassium(1+) [PMID 2430951, 2477373, 2559024, 2838329, 8798450, 8833915 and 10 more]; sodium(1+) [PMID 2430951, 2477373, 2559024, 2838329, 8798450, 8918259 and 7 more].